Dysregulated circular RNAs are closely linked to multiple myeloma prognosis, with circ_0026652 predicting bortezomib-based treatment response and survival via the microRNA-608-mediated Wnt/Beta-catenin pathway
Dysregulated circular RNAs are closely linked to multiple myeloma prognosis, with circ_0026652 predicting bortezomib-based treatment response and survival via the microRNA-608-mediated Wnt/β-catenin pathway. Lu Li, et al. Oncol Rep. 2022 Nov;48(5):195. PMC9535628, F3

CircRNA-miRNA interaction network. Ten candidate circRNAs with their potential target miRNAs. Red represents downregulated circRNAs, while green indicates upregulated circRNAs. CircRNA/circ, circular RNA; miRNA/miR, microRNA.
